A human disease entry

Pathogens:
* Dermatobia hominis (botfly myiasis)
* Callitroga americana
* Cordylobia anthropophaga
* Oestrus ovis
* Wohlfahrtia spp. (secondary/wound myiasis)
* Calliphora spp. (secondary/wound myiasis)
* Lucilia spp. (secondary/wound myiasis)

Name of this disease: Myiasis
KEGG disease H01178
Category: Parasitic infectious disease

Myiasis is a parasitic infestation of vital tissue of the skin and mucous membranes by dipterous larvae. Human myiasis is a rare clinic condition but more prevalent in humid tropical and subtropical regions. Myiasis may be classified into three types: (i) primary myiasis in which the larva invades healthy tissue of the host, (ii) secondary myiasis where the adult female is attracted to and lays its eggs on wounded skin, and (iii) accidental myiasis caused by ingestion of contaminated food. Among many species of Diptera that cause larval infection in humans, Dermatobia hominis, the human botfly, is responsible for the painful, boil-like lesion of furuncular myiasis.

Classification:
* Human diseases in ICD-11 classification > 01 Certain infectious or parasitic diseases > Parasitic diseases > Infestations by ectoparasites > 1G01  Myiasis
* Genome-based classification of infectious diseases > Parasitic infections (animals) > Infections caused by arthropods

Cross-references:
* ICD-11: 1G01
* MeSH: D009198

References:
* Elgart ML. Flies and myiasis. Dermatol Clin 8:237-44 (1990) PMID:2191797
* Bayindir T et al. Cutaneous myiasis in a malignant wound of the head and neck region. J Craniofac Surg 23:e19-20 (2012) doi:10.1097/SCS.0b013e31824207d3
* Pereira T et al. Oral myiasis. Contemp Clin Dent 1:275-6 (2010) doi:10.4103/0976-237X.76401
* Srivastava R et al. Flies blown disease--oral myiasis. Indian J Dent Res 22:615 (2011) doi:10.4103/0970-9290.90328
* Chakraborti C et al. Ophthalmomyiasis in humans. Nepal J Ophthalmol 3:193-5 (2011) doi:10.3126/nepjoph.v3i2.5277
* Sampson CE et al. Botfly myiasis: case report and brief review. Ann Plast Surg 46:150-2 (2001) doi:10.1097/00000637-200102000-00011
* Cestari TF et al. Tungiasis and myiasis. Clin Dermatol 25:158-64 (2007) doi:10.1016/j.clindermatol.2006.05.004
